Organism: Homo sapiens
Source: TCDB, family

Members (6):
CALHM1, CALHM2, CALHM3, CALHM4, CALHM5, CALHM6

Category: Calcium Homeostasis Modulator Ca2+ Channel (CALHM-C)